ModelSEED biochemistry: compounds

4,5'-Dimethylangelicin (cpd20661): formula C13H10O3, charge 0, mass 214.0; SMILES Cc1cc2c(ccc3c(C)cc(=O)oc32)o1; InChIKey PFFGIQUVLUEURV-UHFFFAOYSA-N; KEGG C19405
Dimethyl hydrogen phosphite (cpd20662): formula C2H7O3P, charge 0, mass 110.0; SMILES CO[PH](=O)OC; InChIKey HZCDANOFLILNSA-UHFFFAOYSA-N; KEGG C19406
1,4-Dimethylphenanthrene (cpd20663): formula C16H14, charge 0, mass 206.0; SMILES Cc1ccc(C)c2c1ccc1ccccc12; InChIKey DWMAJXVIIUYYOH-UHFFFAOYSA-N; KEGG C19407
1,3-Dinitropyrene (cpd20664): formula C16H8N2O4, charge 0, mass 292.0; SMILES O=[N+]([O-])c1cc([N+](=O)[O-])c2ccc3cccc4ccc1c2c43; InChIKey KTNUVDBUEAQUON-UHFFFAOYSA-N; KEGG C19408
Dinitrosopentamethylenetetramine (cpd20665): formula C5H10N6O2, charge 0, mass 186.0; SMILES O=NN1CN2CN(C1)CN(N=O)C2; InChIKey MWRWFPQBGSZWNV-UHFFFAOYSA-N; KEGG C19409
3,5-Dinitrotoluene (cpd20666): formula C7H6N2O4, charge 0, mass 182.0; SMILES Cc1cc([N+](=O)[O-])cc([N+](=O)[O-])c1; InChIKey RUIFULUFLANOCI-UHFFFAOYSA-N; synonyms 3,5-DNT; KEGG C19410; MetaCyc CPD-22635
2,4'-Diphenyldiamine (cpd20667): formula C12H12N2, charge 0, mass 184.0; SMILES Nc1ccc(-c2ccccc2N)cc1; InChIKey RDMFEHLCCOQUMH-UHFFFAOYSA-N; synonyms 2,4'-Diaminobiphenyl; KEGG C19411
Disperse Yellow 3 (cpd20668): formula C15H15N3O2, charge 0, mass 269.0; SMILES CC(=O)Nc1ccc(/N=N/c2cc(C)ccc2O)cc1; InChIKey PXOZAFXVEWKXED-ISLYRVAYSA-N; synonyms N-[4-[2-(2-hydroxy-5-methylphenyl)diazenyl]phenyl]-acetamide; KEGG C19412
Doxefazepam (cpd20669): formula C17H14ClFN2O3, charge 0, mass 348.0; SMILES O=C1C(O)N=C(c2ccccc2F)c2cc(Cl)ccc2N1CCO; InChIKey VOJLELRQLPENHL-UHFFFAOYSA-N; KEGG C19413
Doxylamine succinate (cpd20670): formula C21H27N2O5, charge -1; SMILES C[NH+](C)CCOC(C)(c1ccccc1)c1ccccn1.O=C([O-])CCC(=O)[O-]; InChIKey KBAUFVUYFNWQFM-UHFFFAOYSA-M; KEGG C19414
Dulcin (cpd20671): formula C9H12N2O2, charge 0, mass 180.0; SMILES CCOc1ccc(NC(N)=O)cc1; InChIKey GGLIEWRLXDLBBF-UHFFFAOYSA-N; synonyms p-Ethoxyphenylurea; KEGG C19415
Eosin (cpd20672): formula C20H7Br4O5, charge -1, mass 648.0; SMILES O=C1OC2(c3ccccc31)c1cc(Br)c([O-])c(Br)c1Oc1c2cc(Br)c(O)c1Br; InChIKey DBZJJPROPLPMSN-UHFFFAOYSA-M; synonyms D & C Red no. 21; KEGG C19416
3,4-Epoxy-6-methylcyclohexylmethyl-3,4-epoxy-6-methylcyclo-hexanecarboxylate (cpd20673): formula C16H24O4, charge 0, mass 280.0; SMILES CC1CC2OC2CC1COC(=O)C1CC2OC2CC1C; InChIKey GRWFFFOEIHGUBG-UHFFFAOYSA-N; KEGG C19417
Ethylene sulfide (cpd20675): formula C2H4S, charge 0, mass 60.0; SMILES C1CS1; InChIKey VOVUARRWDCVURC-UHFFFAOYSA-N; synonyms Thiirane; KEGG C19419
2-Ethylhexyl acrylate (cpd20676): formula C11H20O2, charge 0, mass 184.0; SMILES C=CC(=O)OCC(CC)CCCC; InChIKey GOXQRTZXKQZDDN-UHFFFAOYSA-N; KEGG C19420
Ethyl selenac (cpd20677): formula C20H40N4S8Se, charge 0, mass 671.0; SMILES CCN(CC)C(=S)S[Se](SC(=S)N(CC)CC)(SC(=S)N(CC)CC)#SC(=S)N(CC)CC; InChIKey VNYKETBBOXBLET-UHFFFAOYSA-N; KEGG C19421
Evans blue (cpd20678): formula C34H24N6Na4O14S4, charge 0; SMILES Cc1cc(-c2ccc(/N=N/c3ccc4c(S(=O)(=O)[O-])cc(S(=O)(=O)[O-])c(N)c4c3O)c(C)c2)ccc1/N=N/c1ccc2c(S(=O)(=O)[O-])cc(S(=O)(=O)[O-])c(N)c2c1O.[Na+].[Na+].[Na+].[Na+]; InChIKey ATNOAWAQFYGAOY-GPTZEZBUSA-J; KEGG C19422
Fast Green FCF (cpd20679): formula C37H33N2Na2O10S3, charge -1; SMILES CCN(Cc1cccc(S(=O)(=O)[O-])c1)c1ccc(C(=C2C=CC(=O)C=C2S(=O)(=O)[O-])c2ccc(N(CC)Cc3cccc(S(=O)(=O)[O-])c3)cc2)cc1.[Na+].[Na+]; InChIKey QPCNRONGKYSWHB-UHFFFAOYSA-K; KEGG C19423
Ferric oxide (cpd20680): formula Fe2O3, charge 0; KEGG C19424; MetaCyc CPD-22972
Fluoranthene (cpd20681): formula C16H10, charge 0, mass 202.0; SMILES c1ccc2c(c1)-c1cccc3cccc-2c13; InChIKey GVEPBJHOBDJJJI-UHFFFAOYSA-N; KEGG C19425; MetaCyc CPD-15564
Glycidyl oleate (cpd20682): formula C21H38O3, charge 0, mass 338.0; SMILES CCCCCCCC/C=C\CCCCCCCC(=O)OCC1CO1; InChIKey VWYIWOYBERNXLX-KTKRTIGZSA-N; KEGG C19426
Glycidyl stearate (cpd20683): formula C21H40O3, charge 0, mass 340.0; SMILES CCCCCCCCCCCCCCCCCC(=O)OCC1CO1; InChIKey OUQGOXCIUOCDNN-UHFFFAOYSA-N; KEGG C19427
Guinea Green B (cpd20684): formula C37H35N2Na2O6S2, charge 1; SMILES CCN(Cc1cccc(S(=O)(=O)[O-])c1)c1ccc(C(=C2C=CC(=[N+](CC)Cc3cccc(S(=O)(=O)[O-])c3)C=C2)c2ccccc2)cc1.[Na+].[Na+]; InChIKey SYLHZUASBDQZLR-UHFFFAOYSA-M; synonyms C.I. Acid Green 3; C.I. Acid green 3; KEGG C19428
HC Blue No. 2 (cpd20685): formula C12H19N3O5, charge 0, mass 285.0; SMILES O=[N+]([O-])c1cc(N(CCO)CCO)ccc1NCCO; InChIKey MIWUTEVJIISHCP-UHFFFAOYSA-N; synonyms 2,2'-[[4-[(2-Hydroxyethyl)amino]-3-nitrophenyl]imino]bis-ethanol; KEGG C19429
HC Red No. 3 (cpd20686): formula C8H11N3O3, charge 0, mass 197.0; SMILES Nc1ccc(NCCO)c([N+](=O)[O-])c1; InChIKey GZGZVOLBULPDFD-UHFFFAOYSA-N; synonyms 2-[(4-Amino-2-nitrophenyl)amino]-ethanol; KEGG C19430
HC Yellow No. 4 (cpd20687): formula C10H14N2O5, charge 0, mass 242.0; SMILES O=[N+]([O-])c1ccc(NCCO)c(OCCO)c1; InChIKey PNENOUKIPPERMY-UHFFFAOYSA-N; synonyms 2-[[2-(2-Hydroxyethoxy)-4-nitrophenyl]amino]-ethanol; KEGG C19431
Hycanthone mesylate (cpd20688): formula C21H28N2O5S2, charge 0; SMILES CC[NH+](CC)CCNc1ccc(CO)c2sc3ccccc3c(=O)c12.CS(=O)(=O)[O-]; InChIKey LOEQGPPJCCUXEJ-UHFFFAOYSA-N; KEGG C19432
4-Hydroxyazobenzene (cpd20689): formula C12H10N2O, charge 0, mass 198.0; SMILES Oc1ccc(/N=N/c2ccccc2)cc1; InChIKey BEYOBVMPDRKTNR-BUHFOSPRSA-N; synonyms 4-(Phenylazo)phenol; KEGG C19433
Hydroxysenkirkine (cpd20691): formula C19H28NO7, charge 1, mass 382.0; SMILES C/C=C1/C[C@@H](C)[C@](O)(CO)C(=O)OCC2=CC[N+]3(C)CC[C@@H](OC1=O)[C@@]23O; InChIKey CRWHRMSWJOLABX-NXWCFRFGSA-N; KEGG C19435
Iron-dextrin complex (cpd20692): synonyms Dextriferron; KEGG C19436
Iron sorbitex (cpd20693): KEGG C19437
Lauroyl peroxide (cpd20694): formula C24H46O4, charge 0, mass 398.0; SMILES CCCCCCCCCCCC(=O)OOC(=O)CCCCCCCCCCC; InChIKey YIVJZNGAASQVEM-UHFFFAOYSA-N; synonyms Dilauroyl peroxide; KEGG C19438
Light Green SF (cpd20695): formula C37H34N2Na2O9S3, charge 0; SMILES CCN(Cc1cccc(S(=O)(=O)[O-])c1)c1ccc(C(=C2C=CC(=[N+](CC)Cc3cccc(S(=O)(=O)[O-])c3)C=C2)c2ccc(S(=O)(=O)[O-])cc2)cc1.[Na+].[Na+]; InChIKey DGOBMKYRQHEFGQ-UHFFFAOYSA-L; synonyms C.I. Acid Green 5; C.I. Acid green 5; KEGG C19439
Mannomustine dihydrochloride (cpd20697): formula C10H24Cl4N2O4, charge 0; SMILES O[C@@H]([C@H](O)[C@H](O)C[NH2+]CCCl)[C@H](O)C[NH2+]CCCl.[Cl-].[Cl-]; InChIKey GBKLAYXZNQSPBS-XYSQQLOGSA-N; synonyms Degranol; KEGG C19441
Medphalan (cpd20698): formula C13H18Cl2N2O2, charge 0, mass 304.0; SMILES [NH3+][C@H](Cc1ccc(N(CCCl)CCCl)cc1)C(=O)[O-]; InChIKey SGDBTWWWUNNDEQ-GFCCVEGCSA-N; synonyms D-Melphalan; KEGG C19442
Methyl acrylate (cpd20699): formula C4H6O2, charge 0, mass 86.0; SMILES C=CC(=O)OC; InChIKey BAPJBEWLBFYGME-UHFFFAOYSA-N; KEGG C19443
5-Methylangelicin (cpd20700): formula C12H8O3, charge 0, mass 200.0; SMILES Cc1cc2occc2c2oc(=O)ccc12; InChIKey ZJVOHJVSTORGLI-UHFFFAOYSA-N; KEGG C19444
Methyl carbamate (cpd20701): formula C2H5NO2, charge 0, mass 75.0; SMILES COC(N)=O; InChIKey GTCAXTIRRLKXRU-UHFFFAOYSA-N; synonyms carbamic acid methyl ester; methoxycarbonylamine; methylurethan; methylurethane; urethylane; KEGG C19445; MetaCyc CPD-25692
1-Methylchrysene (cpd20703): formula C19H14, charge 0, mass 242.0; SMILES Cc1cccc2c1ccc1c3ccccc3ccc21; InChIKey LQKGSLMFGWWLIU-UHFFFAOYSA-N; KEGG C19447
2-Methylchrysene (cpd20704): formula C19H14, charge 0, mass 242.0; SMILES Cc1ccc2c(ccc3c4ccccc4ccc23)c1; InChIKey PJVVBVYEMMJZCY-UHFFFAOYSA-N; KEGG C19448
3-Methylchrysene (cpd20705): formula C19H14, charge 0, mass 242.0; SMILES Cc1ccc2ccc3c4ccccc4ccc3c2c1; InChIKey JLIHUJWAXSZIHS-UHFFFAOYSA-N; KEGG C19449
4-Methylchrysene (cpd20706): formula C19H14, charge 0, mass 242.0; SMILES Cc1cccc2ccc3c4ccccc4ccc3c12; InChIKey BLVHWJCLSMYFMT-UHFFFAOYSA-N; KEGG C19450
6-Methylchrysene (cpd20707): formula C19H14, charge 0, mass 242.0; SMILES Cc1cc2c3ccccc3ccc2c2ccccc12; InChIKey ASVDRLYVNFOSCI-UHFFFAOYSA-N; KEGG C19451
N-Methyl-N,4-dinitrosoaniline (cpd20708): formula C7H7N3O2, charge 0, mass 165.0; SMILES CN(N=O)c1ccc(N=O)cc1; InChIKey FMGUJLASXUBMOP-UHFFFAOYSA-N; synonyms N,4-Dinitrosomethylaniline; KEGG C19452
4,4'-Methylenediphenyl diisocyanate (cpd20709): formula C15H10N2O2, charge 0, mass 250.0; SMILES O=C=Nc1ccc(Cc2ccc(N=C=O)cc2)cc1; InChIKey UPMLOUAZCHDJJD-UHFFFAOYSA-N; synonyms Methylenebisphenyl diisocyanate; KEGG C19453
2-Methylfluoranthene (cpd20710): formula C17H12, charge 0, mass 216.0; SMILES Cc1cc2c3c(cccc3c1)-c1ccccc1-2; InChIKey VVRCMNWZFPMXQZ-UHFFFAOYSA-N; KEGG C19454
3-Methylfluoranthene (cpd20711): formula C17H12, charge 0, mass 216.0; SMILES Cc1ccc2c3c(cccc13)-c1ccccc1-2; InChIKey XHJKUHDKEFRGSK-UHFFFAOYSA-N; KEGG C19455
N-Methylolacrylamide (cpd20712): formula C4H7NO2, charge 0, mass 101.0; SMILES C=CC(=O)NCO; InChIKey CNCOEDDPFOAUMB-UHFFFAOYSA-N; synonyms N-(Hydroxymethyl)acrylamide; KEGG C19456
1-Methylphenanthrene (cpd20713): formula C15H12, charge 0, mass 192.0; SMILES Cc1cccc2c1ccc1ccccc12; InChIKey DOWJXOHBNXRUOD-UHFFFAOYSA-N; KEGG C19457
7-Methylpyrido[3,4-c]psoralen (cpd20714): formula C15H9NO3, charge 0, mass 251.0; SMILES Cc1c2occc2cc2c1oc(=O)c1cnccc12; InChIKey HUAHUHGFYQDAJK-UHFFFAOYSA-N; KEGG C19458
Methyl red (cpd20715): formula C15H14N3O2, charge -1, mass 269.0; SMILES CN(C)c1ccc(/N=N/c2ccccc2C(=O)[O-])cc1; InChIKey CEQFOVLGLXCDCX-WUKNDPDISA-M; synonyms 2-(4-dimethylaminophenyl)diazenylbenzoate; 2-{[4-(dimethylamino)phenyl]diazenyl}benzoate; methyl red anion; o-Methyl red; KEGG C19459; MetaCyc CPD0-1147; ChEBI 71579; reaction: 2 NADH + 2 H+ + Methyl red <=> 2 NAD + Anthranilate + p-Amino-N,N-dimethylaniline (rxn26314)
Methyl selenac (cpd20716): formula C12H24N4S8Se, charge 0, mass 559.0; SMILES CN(C)C(=S)S[Se](SC(=S)N(C)C)(SC(=S)N(C)C)#SC(=S)N(C)C; InChIKey HXKCUQDTMDYZJD-UHFFFAOYSA-N; synonyms Tetrakis(dimethyldithiocarbamato)-selenium; KEGG C19460
Musk ambrette (cpd20717): formula C12H16N2O5, charge 0, mass 268.0; SMILES COc1c(C(C)(C)C)cc([N+](=O)[O-])c(C)c1[N+](=O)[O-]; InChIKey SUAUILGSCPYJCS-UHFFFAOYSA-N; KEGG C19461
Musk xylene (cpd20718): formula C12H15N3O6, charge 0, mass 297.0; SMILES Cc1c([N+](=O)[O-])c(C)c([N+](=O)[O-])c(C(C)(C)C)c1[N+](=O)[O-]; InChIKey XMWRWTSZNLOZFN-UHFFFAOYSA-N; KEGG C19462
1,5-Naphthalenediamine (cpd20719): formula C10H10N2, charge 0, mass 158.0; SMILES Nc1cccc2c(N)cccc12; InChIKey KQSABULTKYLFEV-UHFFFAOYSA-N; KEGG C19463
1,5-Naphthalene diisocyanate (cpd20720): formula C12H6N2O2, charge 0, mass 210.0; SMILES O=C=Nc1cccc2c(N=C=O)cccc12; InChIKey SBJCUZQNHOLYMD-UHFFFAOYSA-N; KEGG C19464
Naphtho[1,2-b]fluoranthene (cpd20721): formula C24H14, charge 0, mass 302.0; SMILES c1ccc2c(c1)-c1cccc3c1c-2cc1c2ccccc2ccc31; InChIKey LFGDHICYJIULAO-UHFFFAOYSA-N; synonyms Indeno[1,2,3-hi]chrysene; KEGG C19465
Naphtho[2,1-a]fluoranthene (cpd20722): formula C24H14, charge 0, mass 302.0; SMILES c1ccc2c(c1)-c1cccc3cc4c(ccc5ccccc54)c-2c13; InChIKey ZUAGUFSITPHNKC-UHFFFAOYSA-N; synonyms Dibenz[a,j]aceanthrylene; KEGG C19466
Naphtho[2,3-e]pyrene (cpd20723): formula C24H14, charge 0, mass 302.0; SMILES c1ccc2cc3c(cc2c1)c1cccc2ccc4cccc3c4c21; InChIKey SRCZXQXKBVWAFC-UHFFFAOYSA-N; synonyms Dibenzo[de,qr]naphthacene; KEGG C19467
Nithiazide (cpd20724): formula C6H8N4O3S, charge 0, mass 216.0; SMILES CCNC(=O)Nc1ncc([N+](=O)[O-])s1; InChIKey FQSUTLQHSDLLAN-UHFFFAOYSA-N; KEGG C19468
5-Nitro-ortho-anisidine (cpd20725): formula C7H8N2O3, charge 0, mass 168.0; SMILES COc1ccc([N+](=O)[O-])cc1N; InChIKey NIPDVSLAMPAWTP-UHFFFAOYSA-N; synonyms 2-Methoxy-5-nitroaniline; 2-amino,4-nitroanisole; 2-methoxy-5-nitroaniline; KEGG C19469; MetaCyc CPD-17562
9-Nitroanthracene (cpd20726): formula C14H9NO2, charge 0, mass 223.0; SMILES O=[N+]([O-])c1c2ccccc2cc2ccccc12; InChIKey LSIKFJXEYJIZNB-UHFFFAOYSA-N; KEGG C19470
7-Nitrobenz[a]anthracene (cpd20727): formula C18H11NO2, charge 0, mass 273.0; SMILES O=[N+]([O-])c1c2ccccc2cc2c1ccc1ccccc12; InChIKey KOPVBVBUIYTJBG-UHFFFAOYSA-N; KEGG C19471
6-Nitrobenzo[a]pyrene (cpd20728): formula C20H11NO2, charge 0, mass 297.0; SMILES O=[N+]([O-])c1c2ccccc2c2ccc3cccc4ccc1c2c43; InChIKey NMMAFYSZGOFZCM-UHFFFAOYSA-N; KEGG C19472